phthiocol (reduced) (cpd16017) in ModelSEED biochemistry

formula C11H10O3, charge 0, mass 190.0

BiGG phthclh2

Consumed in:
- 2 O2 + phthiocol (reduced) <=> 3 H+ + 2 O2- + phthiocol (oxidized) (rxn10843)
- NAD + phthiocol (reduced) <=> NADH + 2 H+ + phthiocol (oxidized) (rxn10847)
- NADP + phthiocol (reduced) <=> NADPH + 2 H+ + phthiocol (oxidized) (rxn10850)